MicroRNAs as Potential Targets for Therapeutic Intervention With Metastasis of Non-small Cell Lung Cancer
MicroRNAs as Potential Targets for Therapeutic Intervention With Metastasis of Non-small Cell Lung Cancer. ULRICH H WEIDLE, et al. Cancer Genomics Proteomics. 2019 Mar-Apr;16(2):99-119. PMC6489690, Figure 4

. miR-135b mode of action. miR-135b is up-regulated in NSCLC samples compared to matching normal tissues. miR-135b exhibits a prometastatic activity through activation of the Hippo pathway and induction of EMT- mediating transcription factors Slug and Snail. β-TrCP: β- Transducin repeat containg protein, cdk1: cyclin-dependent kinase 1, LAP: lysophosphatic acid, LATS1: large tumor suppressor kinase 1, LZTS1: leucine zipper tumor suppressor 1, MOB-1A: MOB kinase activator 1A, MST1: mammalian sterile 20-like kinase 1, NDR2: nuclear Dbf2-realted 2, Slug, Snail: transcription factors, TAZ: transcriptional activator with a PDZ binding domain, YAP: Yes-associated protein.

Possible Homo sapiens genes, matched automatically to the figure's text: LPA, MST1, LZTS1, CDK1, MOB1A, LATS1
